MNXR156529: Lipopolysaccharide with a very long O-antigenconsisting of 15 repeat unitsgroup O:47 export

Reaction: Extracellular lipopolysaccharide group O:47 with a very long O antigen polysaccharide [side 1] = Extracellular lipopolysaccharide group O:47 with a very long O antigen polysaccharide [side 2]
Mass and charge balanced. Transport between compartments.
Compounds:
- Extracellular lipopolysaccharide group O:47 with a very long O antigen polysaccharide (MNXM1092143; biggM:LPS47_VL)

The same reaction in each source database:
- BiGG EX_LPS47_VL_e (Lipopolysaccharide with a very long O-antigenconsisting of 15 repeat unitsgroup O:47 export): Extracellular lipopolysaccharide group O:47 with a very long O antigen polysaccharide [model boundary] = Extracellular lipopolysaccharide group O:47 with a very long O antigen polysaccharide [extracellular]
- BiGG LPS47TVL (Lipopolysaccharide with very long O-antigen consisting of 100 repeat units group O:47 lpt translocase via ATP binding cassette): Extracellular lipopolysaccharide group O:47 with a very long O antigen polysaccharide [extracellular] = Extracellular lipopolysaccharide group O:47 with a very long O antigen polysaccharide [periplasm]
